# interleukin 15
KEGG ortholog K05433
Symbol: IL15

[Pathways]
  Cytokine-cytokine receptor interaction (map04060)
  JAK-STAT signaling pathway (map04630)
  TNF signaling pathway (map04668)
  Intestinal immune network for IgA production (map04672)
  Human T-cell leukemia virus 1 infection (map05166)
  Pathways in cancer (map05200)
  Rheumatoid arthritis (map05323)

[Functional classification]
  KEGG Orthology (KO) > Brite Hierarchies > Protein families: signaling and cellular processes > Cytokines and neuropeptides
  Cytokines and neuropeptides > Cytokines > Interleukins

[Genes in model organisms]
  Homo sapiens (human): IL15
  Mus musculus (house mouse): Il15
  Rattus norvegicus (rat): Il15
  Danio rerio (zebrafish): il15

[Cross-references]
  GO: 0016170

[References]
  Grabstein KH et al. Cloning of a T cell growth factor that interacts with the beta chain of the interleukin-2 receptor. Science 264:965-8 (1994) PMID:8178155
